MNXR167791: reaction in the MetaNetX namespace

Reaction: H(+) + 1-octadecanoyl-2-(9Z,12Z-octadecadienoyl)-sn-glycero-3-phosphate + ADP = ATP + 1-octadecanoyl-2-(9Z,12Z)-octadecadienoyl-sn-glycerol
Mass and charge balanced.

The same reaction in each source database:
- Rhea 40339: 1-octadecanoyl-2-(9Z,12Z)-octadecadienoyl-sn-glycerol + ATP = 1-octadecanoyl-2-(9Z,12Z-octadecadienoyl)-sn-glycero-3-phosphate + ADP + H(+)
